Organism: Homo sapiens
Assembly: Heterodimer

Components:
PIK3CG (Phosphatidylinositol 4,5-bisphosphate 3-kinase catalytic subunit gamma isoform, UniProt P48736), 1 copy
PIK3R5 (Phosphoinositide 3-kinase regulatory subunit 5, UniProt Q8WYR1), 1 copy

EC: 2.7.1.153, 2.7.11.1
Rhea reactions: RHEA:21292, RHEA:17989, RHEA:46608
ChEMBL targets: CHEMBL3430881
Evidence: physical interaction evidence used in manual assertion (ECO:0000353); intact:EBI-6594248
References: PMID 20379207, PMID 24587488, PMID 10358071

Complex: Phosphatidylinositol 3-kinase complex class IB, p110gamma/p101
Complex Portal accession: CPX-5986

Uses 1-phosphatidyl-1D-myo-inositol 4,5-bisphosphate/PI(4,5)P2 (CHEBI:18348) as a substrate to generate the product 1-phosphatidyl-1D-myo-inositol 3,4,5-trisphosphate/PI(3,4,5)P3 (CHEBI:16618) which initiates major signaling pathways downstream. Also has serine/threonine protein kinase activity. Performs a central role in cellular signaling, mediating responses to growth factors and extracellular stimuli. Links G-protein coupled receptor activation to PIP3 production. Involved in immune, inflammatory and allergic responses.

Properties: PI3Ks are divided into 3 classes based on sequence homology between catalytic subunits and substrate specificity. The class I PI3Ks is further subdivided into two subclasses based on their regulatory subunits, with class IA consisting of three catalytic subunits (p110alpha (PIK3CA), beta(PIK3CB), and delta(PIK3CD)) which associate as obligate heterodimers with one of five different regulatory subunits (p85alpha (PIK3R1), p55alpha(PIK3R1), p50alpha(PIK3R1), p85beta(PIK3R2), and p55gamma(PIK3R3)) collectively referred to as p85, while the class IB consists of a single catalytic subunit, p110gamma (PIK3CG), that can associate with either of two regulatory subunits, p87 (PIK3R6) and p101(PIK3R5). The regulatory subunit maintains the catalytic subunit in an inactive state. Once RTKs are activated, the regulatory subunit binds phosphorylated sites on these receptors via its SH2 domain, leading to activation of the catalytic subunit.

Gene Ontology: immune response (GO:0006955); phosphatidylinositol 3-kinase complex, class IA (GO:0005943); 1-phosphatidylinositol-4-phosphate 3-kinase activity (GO:0035005); G protein-coupled receptor signaling pathway (GO:0007186)